Reactions with no subsystem in Saccharomyces cerevisiae S288C
Subsystem of Smallbone2013 - Yeast metabolic model with modular rate law (BioModels BIOMD0000000472), a genome-scale metabolic model of Saccharomyces cerevisiae S288C. It holds 87 reactions.

1. 1,6-beta-glucan synthase (r_0006)
   UDP-D-glucose <-> (1->6)-beta-D-glucan + UDP  (cell)

2. growth (r_2111)
   1.1348 (1->3)-beta-D-glucan + 0.046 AMP + 59.276 ATP + 0.0447 CMP + 0.0036 dAMP + 0.0024 dCMP + 0.0024 dGMP + 0.0036 dTMP + 0.5185 glycogen + 0.046 GMP + 0.8079 mannan + 0.00099 riboflavin + 0.02 sulphate + 0.0234 trehalose + 0.0599 UMP + 1.1348 (1->6)-beta-D-glucan + 0.4588 Ala-tRNA(Ala) + 0.1607 Arg-tRNA(Arg) + 0.1017 Asn-tRNA(Asn) + 0.2975 Asp-tRNA(Asp) + 0.0066 Cys-tRNA(Cys) + 0.1054 Gln-tRNA(Gln) + 0.3018 Glu-tRNA(Glu) + 0.2904 Gly-tRNA(Gly) + 0.0663 His-tRNA(His) + 0.1927 Ile-tRNA(Ile) + 0.2964 Leu-tRNA(Leu) + 0.2862 Lys-tRNA(Lys) + 0.0507 Met-tRNA(Met) + 0.1339 Phe-tRNA(Phe) + 0.1647 Pro-tRNA(Pro) + 0.00039 phosphatidyl-L-serine + 0.001583 1-phosphatidyl-1D-myo-inositol + 0.1854 Ser-tRNA(Ser) + 0.1914 Thr-tRNA(Thr) + 0.0284 Trp-tRNA(Trp) + 0.102 Tyr-tRNA(Tyr) + 0.2646 Val-tRNA(Val) + 5.6e-05 14-demethyllanosterol + 0.000538625 inositol-P-ceramide D (C24) + 9.6e-05 episterol + 0.000125 ergosta-5,7,22,24(28)-tetraen-3beta-ol + 0.0056 ergosterol + 0.000812 ergosterol ester + 0.000892667 (S)-3-methyl-2-oxopentanoate + 0.000114 fecosterol + 3.2e-05 lanosterol + 0.00288 phosphatidylcholine + 0.000697 phosphatidylethanolamine + 0.000781 triglyceride + 1.5e-05 zymosterol -> 59.276 ADP + 58.7 phosphate + 0.4588 tRNA(Ala) + 0.1607 tRNA(Arg) + 0.1017 tRNA(Asn) + 0.2975 tRNA(Asp) + 0.0066 tRNA(Cys) + 0.1054 tRNA(Gln) + 0.3018 tRNA(Glu) + 0.2904 tRNA(Gly) + 0.0663 tRNA(His) + 0.1927 tRNA(Ile) + 0.2964 tRNA(Leu) + 0.2862 tRNA(Lys) + 0.0507 tRNA(Met) + 0.1339 tRNA(Phe) + 0.1647 tRNA(Pro) + 0.1854 tRNA(Ser) + 0.1914 tRNA(Thr) + 0.0284 tRNA(Trp) + 0.102 tRNA(Tyr) + 0.2646 tRNA(Val)  (cell)

3. 2,5-diamino-6-ribitylamino-4(3H)-pyrimidinone 5'-phosphate deaminase (r_0014)
   2,5-diamino-6-(5-phosphono)ribitylamino-4(3H)-pyrimidinone <-> 5-amino-6-(5-phosphoribitylamino)uracil + ammonium  (cell)

4. pyrimidine phosphatase (r_2030)
   5-amino-6-(5-phosphoribitylamino)uracil <-> 5-amino-6-(D-ribitylamino)uracil + phosphate  (cell)

5. acetohydroxy acid isomeroreductase (r_0096)
   2-acetyllactic acid + NADPH <-> (R)-2,3-dihydroxy-3-methylbutanoate + NADP(+)  (cell)

6. C-22 sterol desaturase (NADP) (r_0233)
   ergosta-5,7,24(28)-trien-3beta-ol + NADPH + oxygen <-> ergosta-5,7,22,24(28)-tetraen-3beta-ol + NADP(+)  (cell)

7. C-3 sterol dehydrogenase (r_0234)
   NADP(+) + zymosterol intermediate 1c <-> CO2 + NADPH + zymosterol intermediate 2  (cell)

8. C-3 sterol keto reductase (zymosterol) (r_0237)
   NADPH + zymosterol intermediate 2 <-> NADP(+) + zymosterol  (cell)

9. C-4 methyl sterol oxidase (r_0238)
   4alpha-methylzymosterol + NADPH + oxygen <-> NADP(+) + zymosterol intermediate 1a  (cell)

10. C-4 methyl sterol oxidase (r_0239)
   NADPH + oxygen + zymosterol intermediate 1a <-> NADP(+) + zymosterol intermediate 1b  (cell)

11. C-4 methyl sterol oxidase (r_0240)
   NADPH + oxygen + zymosterol intermediate 1b <-> NADP(+) + zymosterol intermediate 1c  (cell)

12. C-5 sterol desaturase (r_0242)
   episterol + NADPH + oxygen <-> ergosta-5,7,24(28)-trien-3beta-ol + NADP(+)  (cell)

13. ceramide-1 hydroxylase (24C) (r_0259)
   ceramide-1 (C24) + NADPH + oxygen <-> ceramide-2 (C24) + NADP(+)  (cell)

14. ceramide-3 synthase (24C) (r_0267)
   ceramide-2 (C24) + NADPH + oxygen <-> ceramide-3 (C24) + NADP(+)  (cell)

15. ceramide-4 synthase (24C) (r_0269)
   ceramide-3 (C24) + NADPH + oxygen <-> ceramide-4 (C24) + NADP(+)  (cell)

16. IPC synthase (r_0594)
   1-phosphatidyl-1D-myo-inositol + ceramide-4 (C24) <-> diglyceride + inositol-P-ceramide D (C24)  (cell)

17. diacylglycerol acyltransferase (r_0336)
   CoA + triglyceride <-> acyl-CoA + diglyceride  (cell)

18. diacylglycerol pyrophosphate phosphatase (r_0337)
   phosphatidate <-> diglyceride + phosphate  (cell)

19. triacylglycerol lipase (r_1052)
   diglyceride + 4.33333 (S)-3-methyl-2-oxopentanoate <-> triglyceride  (cell)

20. fatty acid synthase (n-C12:0) (r_0386)
   decanoate + malonyl-CoA + 2 NADPH <-> CO2 + CoA + laurate + 2 NADP(+)  (cell)

21. fatty acid synthase (n-C14:0) (r_0387)
   laurate + malonyl-CoA + 2 NADPH <-> CO2 + CoA + myristate + 2 NADP(+)  (cell)

22. fatty acid synthase (n-C16:0) (r_0389)
   malonyl-CoA + myristate + 2 NADPH <-> CO2 + CoA + 2 NADP(+) + palmitate  (cell)

23. fatty acid synthase (n-C18:0) (r_0391)
   malonyl-CoA + 2 NADPH + palmitate <-> CO2 + CoA + 2 NADP(+) + stearate  (cell)

24. fatty acid synthase (n-C24:0), lumped reaction (r_0393)
   3 malonyl-CoA + 6 NADPH + stearate <-> 3 CO2 + 3 CoA + lignoceric acid + 6 NADP(+)  (cell)

25. dihydroceramidase (r_0340)
   lignoceric acid + sphinganine <-> ceramide-1 (C24)  (cell)

26. phytoceramidase (r_0919)
   lignoceric acid + phytosphingosine <-> ceramide-2 (C24)  (cell)

27. fatty acyl-CoA synthase (n-C10:0CoA) (r_0397)
   malonyl-CoA + 2 NADPH + octanoyl-CoA <-> CO2 + CoA + decanoyl-CoA + 2 NADP(+)  (cell)

28. fatty-acid--CoA ligase (decanoate) (r_0399)
   AMP + decanoyl-CoA + diphosphate <-> ATP + CoA + decanoate  (cell)

29. fatty-acyl-CoA synthase (n-C12:0CoA) (r_0432)
   decanoyl-CoA + malonyl-CoA + 2 NADPH <-> CO2 + CoA + lauroyl-CoA + 2 NADP(+)  (cell)

30. fatty-acid--CoA ligase (dodecanoate) (r_0400)
   AMP + diphosphate + lauroyl-CoA <-> ATP + CoA + laurate  (cell)

31. fatty-acyl-CoA synthase (n-C14:0CoA) (r_0433)
   lauroyl-CoA + malonyl-CoA + 2 NADPH <-> CO2 + CoA + myristoyl-CoA + 2 NADP(+)  (cell)

32. fatty-acyl-CoA synthase (n-C16:0CoA) (r_0434)
   malonyl-CoA + myristoyl-CoA + 2 NADPH <-> CO2 + CoA + 2 NADP(+) + palmitoyl-CoA  (cell)

33. fatty acyl-CoA synthase (n-C8:0CoA), lumped reaction (r_0398)
   acetyl-CoA + 3 malonyl-CoA + 6 NADPH <-> 3 CO2 + 3 CoA + 6 NADP(+) + octanoyl-CoA  (cell)

34. fatty-acyl-CoA synthase (n-C18:0CoA) (r_0435)
   malonyl-CoA + 2 NADPH + palmitoyl-CoA <-> CO2 + CoA + 2 NADP(+) + stearoyl-CoA  (cell)

35. glutamate dehydrogenase (NADP) (r_0471)
   2-oxoglutarate + ammonium + NADPH <-> L-glutamate + NADP(+)  (cell)

36. 1-pyrroline-5-carboxylate dehydrogenase (r_0012)
   L-glutamate + NADH <-> 1-pyrroline-5-carboxylate + NAD  (cell)

37. pyrroline-5-carboxylate reductase (r_0957)
   1-pyrroline-5-carboxylate + NADPH <-> L-proline + NADP(+)  (cell)

38. ketol-acid reductoisomerase (2-aceto-2-hydroxybutanoate) (r_0669)
   (S)-2-acetyl-2-hydroxybutanoate + NADPH <-> (2R,3R)-2,3-dihydroxy-3-methylpentanoate + NADP(+)  (cell)

39. L-aminoadipate-semialdehyde dehydrogenase (NADPH) (r_0678)
   L-2-aminoadipate + NADPH <-> L-allysine + NADP(+)  (cell)

40. squalene synthase (r_1012)
   2 farnesyl diphosphate + NADPH <-> 2 diphosphate + NADP(+) + squalene  (cell)

41. sulfite reductase (NADPH2) (r_1027)
   3 NADPH + sulphite <-> hydrogen sulfide + 3 NADP(+)  (cell)

42. squalene epoxidase (NAD) (r_1010)
   NADH + oxygen + squalene <-> (S)-2,3-epoxysqualene + NAD  (cell)

43. glutamate dehydrogenase (NAD) (r_0470)
   2-oxoglutarate + ammonium + NADH <-> L-glutamate + NAD  (cell)

44. glutamine synthetase (r_0476)
   ammonium + ATP + L-glutamate <-> ADP + L-glutamine + phosphate  (cell)

45. ornithine transacetylase (r_0818)
   L-glutamate + N(2)-acetyl-L-ornithine <-> N-acetyl-L-glutamate + ornithine  (cell)

46. ornithine carbamoyltransferase (r_0816)
   carbamoyl phosphate + ornithine <-> L-citrulline + phosphate  (cell)

47. fatty-acid--CoA ligase (octadecanoate) (r_0407)
   AMP + diphosphate + stearoyl-CoA <-> ATP + CoA + stearate  (cell)

48. acetyl-CoA hydrolase (r_0110)
   acetate + CoA <-> acetyl-CoA  (cell)

49. acetyl-CoA C-acetyltransferase (r_0103)
   2 acetyl-CoA <-> acetoacetyl-CoA + CoA  (cell)

50. citrate synthase (r_0300)
   acetyl-CoA + oxaloacetate <-> citrate + CoA  (cell)

51. pyruvate dehydrogenase (r_0961)
   CoA + NAD + pyruvate <-> acetyl-CoA + CO2 + NADH  (cell)

52. alpha,alpha-trehalose-phosphate synthase (UDP-forming) (r_0195)
   D-glucose 6-phosphate + UDP-D-glucose <-> alpha,alpha-trehalose 6-phosphate + UDP  (cell)

53. C-3 sterol dehydrogenase (4-methylzymosterol) (r_0235)
   4beta-methylzymosterol-4alpha-carboxylic acid + NAD <-> 3-dehydro-4-methylzymosterol + CO2 + NADH  (cell)

54. CTP synthase (NH3) (r_0307)
   ammonium + ATP + UTP <-> ADP + CTP + phosphate  (cell)

55. mevalonate kinase (ctp) (r_0736)
   (R)-mevalonate + CTP <-> (R)-5-phosphomevalonic acid + CDP  (cell)

56. cystathionine g-lyase (r_0310)
   L-cystathionine <-> 2-oxobutanoate + ammonium + L-cysteine  (cell)

57. dihydoorotic acid dehydrogenase (r_0339)
   (S)-dihydroorotate + oxygen <-> hydrogen peroxide + orotate  (cell)

58. dolichyl-phosphate-mannose--protein mannosyltransferase (r_0362)
   dolichyl D-mannosyl phosphate <-> dolichyl phosphate + mannan  (cell)

59. fructose-bisphosphate aldolase (r_0450)
   D-fructose 1,6-bisphosphate <-> dihydroxyacetone phosphate + glyceraldehyde 3-phosphate  (cell)

60. triose-phosphate isomerase (r_1054)
   dihydroxyacetone phosphate <-> glyceraldehyde 3-phosphate  (cell)

61. glyceraldehyde-3-phosphate dehydrogenase (r_0486)
   glyceraldehyde 3-phosphate + NAD + phosphate <-> 1,3-bisphospho-D-glycerate + NADH  (cell)

62. transaldolase (r_1048)
   D-erythrose 4-phosphate + D-fructose 6-phosphate <-> glyceraldehyde 3-phosphate + sedoheptulose 7-phosphate  (cell)

63. transketolase 1 (r_1049)
   glyceraldehyde 3-phosphate + sedoheptulose 7-phosphate <-> D-xylulose 5-phosphate + ribose-5-phosphate  (cell)

64. transketolase 2 (r_1050)
   D-fructose 6-phosphate + glyceraldehyde 3-phosphate <-> D-erythrose 4-phosphate + D-xylulose 5-phosphate  (cell)

65. phosphoribosylpyrophosphate synthetase (r_0916)
   ATP + ribose-5-phosphate <-> AMP + PRPP  (cell)

66. ribose-5-phosphate isomerase (r_0982)
   D-ribulose 5-phosphate <-> ribose-5-phosphate  (cell)

67. tryptophan synthase (indoleglycerol phosphate) (r_1055)
   1-C-(indol-3-yl)glycerol 3-phosphate + L-serine <-> glyceraldehyde 3-phosphate + L-tryptophan  (cell)

68. glucose-6-phosphate isomerase (r_0467)
   D-glucose 6-phosphate <-> D-fructose 6-phosphate  (cell)

69. mannose-6-phosphate isomerase (r_0723)
   D-fructose 6-phosphate <-> D-mannose 6-phosphate  (cell)

70. glycine cleavage system (r_0501)
   L-glycine + NAD + THF <-> 5,10-methylenetetrahydrofolate + ammonium + CO2 + NADH  (cell)

71. glycogen (starch) synthase (r_0510)
   UDP-D-glucose <-> glycogen + UDP  (cell)

72. guanylate kinase (GMP:dATP) (r_0529)
   dATP + GMP <-> dADP + GDP  (cell)

73. deoxyadenylate kinase (r_1729)
   ADP + dADP <-> ATP + dAMP  (cell)

74. histidinol dehydrogenase (r_0536)
   L-histidinol + 2 NAD <-> L-histidine + 2 NADH  (cell)

75. homoisocitrate dehydrogenase (r_0545)
   homoisocitrate + NAD <-> 2-oxoadipic acid + NADH + CO2  (cell)

76. hydrogen peroxide reductase (thioredoxin) (r_0550)
   hydrogen peroxide + TRX1 <-> TRX1 disulphide  (cell)

77. phosphoadenylyl-sulfate reductase (thioredoxin) (r_0883)
   3'-phospho-5'-adenylyl sulfate + TRX1 <-> adenosine 3',5'-bismonophosphate + sulphite + TRX1 disulphide  (cell)

78. 3',5'-bisphosphate nucleotidase (r_0032)
   adenosine 3',5'-bismonophosphate <-> AMP + phosphate  (cell)

79. inorganic diphosphatase (r_0568)
   diphosphate <-> 2 phosphate  (cell)

80. myo-inositol-1-phosphate synthase (r_0758)
   D-glucose 6-phosphate <-> 1D-myo-inositol 1-phosphate  (cell)

81. NADH dehydrogenase, cytosolic/mitochondrial (r_0770)
   NADH + ubiquinone-6 <-> NAD + ubiquinol-6  (cell)

82. steryl ester hydrolase (r_1014)
   ergosterol + 3 (S)-3-methyl-2-oxopentanoate <-> ergosterol ester  (cell)

83. bicarbonate formation (r_1664)
   CO2 <-> bicarbonate  (cell)

84. cytidylate kinase (dCMP) (r_1704)
   ADP + dCDP <-> ATP + dCMP  (cell)

85. dCMP deaminase (r_0326)
   dCMP <-> ammonium + dUMP  (cell)

86. ferrocytochrome-c:oxygen oxidoreductase (r_0438)
   4 ferrocytochrome c + oxygen <-> 4 ferricytochrome c  (cell)

87. ferrocytochrome-c:oxygen oxidoreductase (r_0439)
   2 ferricytochrome c + ubiquinol-6 <-> 2 ferrocytochrome c + ubiquinone-6  (cell)